Reaction: hexadecanoyl-CoA (MNXM1106160) + PROT-CYS (MNXM680837) = S-hexadecanoyl-L-cysteine residue (MNXM146228) + CoA (MNXM727276)
Mass and charge balanced.

The same reaction in each source database:
- ModelSEED: Palmitoyl-CoA + PROT-CYS = CoA + S-palmitoyl-L-cysteine-in-proteins

Names: protein S-acyltransferase
EC numbers: 2.3.1.225 (protein S-acyltransferase)
Source identifiers: ModelSEED rxn45003
MetaNetX MNXR186048
